Acetyl-CoA biosynthesis in Staphylococcus epidermidis (strain ATCC 12228 / FDA PCI 1200)

Class: Metabolic intermediate biosynthesis

Sub-pathway: acetyl-CoA from acetate
Step 1 of 2: Acetate kinase, gene ackA (SE_1387), UniProt Q8CS60, EC 2.7.2.1
  acetate + ATP = acetyl phosphate + ADP [RHEA:11352]
  Cofactors: Mg(2+), Mn(2+)
  Location: Cytoplasm
  Function: Catalyzes the formation of acetyl phosphate from acetate and ATP. Can also catalyze the reverse reaction.
  Evidence for the pathway: by sequence model
Step 2 of 2: Phosphate acetyltransferase, gene pta (SE_0359), UniProt Q8CQ62, EC 2.3.1.8
  acetyl-CoA + phosphate = acetyl phosphate + CoA [RHEA:19521]
  Location: Cytoplasm
